Mapk1
Organism: Mus musculus
Protein name: Mitogen-activated protein kinase 1

Receptors in cell-cell communication lists:
E9QK53: listed by OmniPath ligrecextra; inhibition